Pathway figure: ADS lyase in the purine biosynthesis pathway
Paper: Cryptococcus neoformans ADS lyase is an enzyme essential for virulence whose crystal structure reveals features exploitable in antifungal drug design. Jessica L. Chitty, et al. J Biol Chem. 2017 Jul 14;292(28):11829-11839. PMC5512076, F1

Caption: ADS lyase in the purine biosynthesis pathway. A, ADS lyase is responsible for the β-elimination of fumarate from the substrates SAICAR and ADS. B, β-elimination of fumarate from substrates SAICAR and adenylosuccinate by ADS lyase for the production of aminoimidazole-4-carboxamine ribonucleotide and AMP, respectively.
